EC 5.4.99.15: (1->4)-alpha-D-Glucan 1-alpha-D-glucosylmutase (BRENDA) (part 3 of 3)
Reaction: 4-[(1->4)-alpha-D-glucosyl]n-1-D-glucose = 1-alpha-D-[(1->4)-alpha-D-glucosyl]n-1-alpha-D-glucopyranoside

Organism:
- M-11; Rhizobium sp. [Maruta 1996a]

References:
[Maruta 1996a] Maruta, K.; Hattori, K.; Nakada, T.; Kubota, M.; Sugimoto, T.; Kurimoto, M. Cloning and sequencing of trehalose biosynthesis genes from Rhizobium sp. M-11 (1996), Biosci. Biotechnol. Biochem., 60, 717-720.